Pathway: L-arginine biosynthesis
Organism: Lactococcus lactis subsp. cremoris (strain MG1363)

Class: Amino-acid biosynthesis

Regulator: Arginine repressor, gene argR (llmg_2315), UniProt A2RNI9
  Location: Cytoplasm
  Function: Regulates arginine biosynthesis genes.

Sub-pathway: N(2)-acetyl-L-ornithine from L-glutamate
Step 2 of 4: Acetylglutamate kinase, gene argB (llmg_1755), UniProt A2RM00, EC 2.7.2.8
  N-acetyl-L-glutamate + ATP = N-acetyl-L-glutamyl 5-phosphate + ADP [RHEA:14629]
  Location: Cytoplasm
  Evidence for the pathway: by sequence model

Sub-pathway: carbamoyl phosphate from bicarbonate
Step 1 of 1: Carbamoyl phosphate synthase small chain, gene carA (llmg_0894), UniProt Q9L4N5, EC 6.3.5.5
  hydrogencarbonate + L-glutamine + 2 ATP + H2O = carbamoyl phosphate + L-glutamate + 2 ADP + phosphate + 2 H(+) [RHEA:18633]
  L-glutamine + H2O = L-glutamate + NH4(+) [RHEA:15889]
  Evidence for the pathway: by sequence model
Step 1 of 1: Carbamoyl phosphate synthase large chain, gene carB (llmg_1089), UniProt O32771, EC 6.3.4.16, 6.3.5.5
  hydrogencarbonate + L-glutamine + 2 ATP + H2O = carbamoyl phosphate + L-glutamate + 2 ADP + phosphate + 2 H(+) [RHEA:18633]
  hydrogencarbonate + NH4(+) + 2 ATP = carbamoyl phosphate + 2 ADP + phosphate + 2 H(+) [RHEA:18029]
  Cofactors: Mg(2+), Mn(2+)
  Function: Large subunit of the glutamine-dependent carbamoyl phosphate synthetase (CPSase). CPSase catalyzes the formation of carbamoyl phosphate from the ammonia moiety of glutamine, carbonate, and phosphate donated by ATP, constituting the first step of 2 biosynthetic pathways, one leading to arginine and/or urea and the other to pyrimidine nucleotides. The large subunit (synthetase) binds the substrates ammonia (free or transferred from glutamine from the small subunit), hydrogencarbonate and ATP and carries out an ATP-coupled ligase reaction, activating hydrogencarbonate by forming carboxy phosphate which reacts with ammonia to form carbamoyl phosphate.
  Evidence for the pathway: by sequence model

Sub-pathway: L-arginine from L-ornithine and carbamoyl phosphate
Step 2 of 3: Argininosuccinate synthase, gene argG (llmg_0138), UniProt Q59491, EC 6.3.4.5
  L-citrulline + L-aspartate + ATP = 2-(N(omega)-L-arginino)succinate + AMP + diphosphate + H(+) [RHEA:10932]
  Location: Cytoplasm
  Evidence for the pathway: by sequence model
Step 3 of 3: Argininosuccinate lyase, gene argH (llmg_0139), UniProt A2RHL0, EC 4.3.2.1
  2-(N(omega)-L-arginino)succinate = fumarate + L-arginine [RHEA:24020]
  Location: Cytoplasm
  Evidence for the pathway: by sequence model
